Caption: Proposed mechanism of sterol-coupled ATP catalysis by ABCG5/G8. (Mode 1) A sequential pathway is derived from experiments on the disease mutants, G5-E146Q and G8-R543S. ABCG5/G8 first recruits ATP and Mg2+ ions, likely causing a conformational change of the nucleotide-binding domain (NBD) for ATP binding. CHS/sterol then binds the transporter and triggers ATP hydrolysis that may result in its dissociation. (Mode 2) A concerted pathway is derived from experiments on the putative sterol-binding mutant, G5-A540F. ABCG5/G8 simultaneously recruits CHS, ATP, and Mg2+ ions, induces a transient conformational change of the NBD, and activates ATP hydrolysis and CHS/sterol dissociation from the transporter. G5: ABCG5; G8: ABCG8; E: ABCG5/G8 heterodimer; Pi: inorganic phosphate.
Paper: Transmembrane Polar Relay Drives the Allosteric Regulation for ABCG5/G8 Sterol Transporter. Bala M. Xavier, et al. Int J Mol Sci. 2020 Nov;21(22):8747. PMC7699580, F9
Pathway figure: Sterol-coupled ATP catalysis by ABCG5/G8
